Pathway figure: Schematic overview on the molecular signaling pathway of autophagy and the main autophagy genes (ATG) inside mammalian cells
Paper: Dynamics of autophagy in response to high linear energy transfer radiation and cancer. Mitu Lal, et al. Korean J Clin Oncol. 2025 Dec;21(3). PMC12784153, F4
Text mining of the figure suggests these Homo sapiens genes: ATG14, MTOR, ULK1, ATG13, SQSTM1, ATG16L1, ATG12, ATG5, NBR1, ATG10, ATG7, LAMP2, LAMP1, ATG3

Caption: A schematic overview on the molecular signaling pathway of autophagy and the main autophagy genes (ATG) inside mammalian cells. AMPK, AMP-activated protein kinase; mTOR, mechanistic target of rapamycin; ULK1, Unc-51-like autophagy activating kinase 1; FIP200, FAK family-interacting protein of 200 kDa; ATG, autophagy-related gene/protein; Beclin-1, mammalian homolog of Atg6; Bcl-2, B-cell lymphoma 2; Rubicon, RUN domain and cysteine-rich domain containing Beclin-1-interacting protein; PI3K, phosphatidylinositol 3-kinase (class III); PRAS40, proline-rich AKT substrate of 40 kDa; MAPK/ERK 1/2, mitogen-activated protein kinase/extracellular signal-regulated kinase 1/2; p62/SQSTM1, sequestosome 1; LC3, microtubule-associated protein 1 light chain 3; PE, phosphatidylethanolamine; NBR1, neighbor of BRCA1 gene 1; LAMP1/2, lysosome-associated membrane proteins 1 and 2
